Type: chemical
Organism: Homo sapiens

Targets:
[this chemical] down-regulates PIK3CG by chemical inhibition. Other

Regulator: PIK-93
Identifier: CID:6852167